seocalcitol
Mus musculus, Comparative Toxicogenomics Database, MeSH C078903

Seocalcitol results in increased expression of mRNA:
- Cyp24a1 (PMID 26704532)
